# cis-2-Chloro-4-carboxymethylenebut-2-en-1,4-olide
KEGG compound C04706
Also called: cis-2-Chlorodienelactone; cis-4-Carboxymethylene-2-chlorobut-2-en-4-olide

Properties:
Formula: C6H3ClO4
Exact mass: 173.9720
Mol weight: 174.54

Reactions:
cis-2-Chloro-4-carboxymethylenebut-2-en-1,4-olide <=> trans-2-Chloro-4-carboxymethylenebut-2-en-1,4-olide (R04576, EC 5.2.1.10)
cis-2-Chloro-4-carboxymethylenebut-2-en-1,4-olide + H2O <=> 2-Chloromaleylacetate (R05511, EC 3.1.1.45)
2,4-Dichloro-2,5-dihydro-5-oxofuran-2-acetate <=> cis-2-Chloro-4-carboxymethylenebut-2-en-1,4-olide + Hydrochloric acid (R10097)

Pathways:
Chlorocyclohexane and chlorobenzene degradation (map00361)
Metabolic pathways (map01100)
Microbial metabolism in diverse environments (map01120)

Cross-references:
CAS: 115793-61-8
PubChem: 7279
NIKKAJI: J2.368.889A
